High-level production of p-HCA
Rewiring carbon metabolism in yeast for high level production of aromatic chemicals. Quanli Liu, et al. Nat Commun. 2019;10:4976. PMC6823513, F6

High-level production of p-HCA. a Fed-batch fermentation of strain QL58 and the corresponding diploid strain QL60 under glucose-limited conditions over time. p-HCA titer (filled symbols) and cell mass (open symbols) are shown for each strain. b Glucose consumption profile (filled symbols) and time course of residual glucose (open symbols) during the same fed-batch fermentation for each strain. All data represent the mean of n = 2 biologically independent samples and error bars show standard deviation. c Predicated metabolic flux distributions via flux balance analysis (FBA) in the engineered medium-level p-HCA producer QL158 (left, without carbon-rewiring strategy) and high-level p-HCA producer QL58 (right, with carbon-rewiring strategy). Based on FBA, the fluxes to the different products were represented relative to the uptake of 100 mmol of glucose. The PHK pathway, the nonnative E4P-forming biosynthetic pathway, is highlighted in green. 1,3BPG 1,3-biphosphoglycerate; see Fig. legend regarding abbreviations of other metabolites. d Observed p-HCA crystals on filter membrane (left panel) and under a microscope (right panel, scale bar = 20 µm). Crystals of p-HCA were formed as a result of its high-level production and relatively low solubility in the fed-batch fermentation broth. The source data underlying figure a and b are provided in a Source Data file
